conserved hypothetical protein (PA3953)

Organism: Pseudomonas aeruginosa PAO1
Location: Periplasmic
General function: metabolic process
Specific function: catalytic activity